RHEA:48508: cholate + NADP(+) = 3alpha,12alpha-dihydroxy-7-oxo-5beta-cholanate + NADPH + H(+)

Participants:
- cholate: CHEBI:29747; formula C24H39O5, charge -1; SMILES C[C@H](CCC(=O)[O-])[C@H]1CC[C@H]2[C@@H]3[C@H](O)C[C@@H]4C[C@H](O)CC[C@]4(C)[C@H]3C[C@H](O)[C@]12C
- NADP(+) [NADP(3−)]: CHEBI:58349; formula C21H25N7O17P3, charge -3; SMILES NC(=O)c1ccc[n+]([C@@H]2O[C@H](COP(=O)([O-])OP(=O)([O-])OC[C@H]3O[C@@H](n4cnc5c(N)ncnc54)[C@H](OP(=O)([O-])[O-])[C@@H]3O)[C@@H](O)[C@H]2O)c1
- 3alpha,12alpha-dihydroxy-7-oxo-5beta-cholanate [3α,12α-dihydroxy-7-oxo-5β-cholanate]: CHEBI:11893; formula C24H37O5, charge -1; SMILES C[C@H](CCC(=O)[O-])[C@H]1CC[C@H]2[C@@H]3C(=O)C[C@@H]4C[C@H](O)CC[C@]4(C)[C@H]3C[C@H](O)[C@]12C
- NADPH [NADPH(4−)]: CHEBI:57783; formula C21H26N7O17P3, charge -4; SMILES NC(=O)C1=CN([C@@H]2O[C@H](COP(=O)([O-])OP(=O)([O-])OC[C@H]3O[C@@H](n4cnc5c(N)ncnc54)[C@H](OP(=O)([O-])[O-])[C@@H]3O)[C@@H](O)[C@H]2O)C=CC1
- H(+) [hydron]: CHEBI:15378; formula H, charge 1; SMILES [H+]
Reaction SMILES (left to right): [H][C@@]12C[C@H](O)CC[C@]1(C)[C@@]1([H])C[C@H](O)[C@@]3(C)[C@@]([H])(CC[C@]3([H])[C@H](C)CCC(=O)[O-])[C@]1([H])[C@H](O)C2.NC(=O)C1=CC=C[N+]([C@@H]2O[C@H](COP(=O)([O-])OP(=O)([O-])OC[C@H]3O[C@@H](N4C=NC5=C4N=CN=C5N)[C@H](OP(=O)([O-])[O-])[C@@H]3O)[C@@H](O)[C@H]2O)=C1>>[H][C@]12CC(=O)[C@@]3([H])[C@]4([H])CC[C@]([H])([C@H](C)CCC(=O)[O-])[C@@]4(C)[C@@H](O)C[C@]3([H])[C@@]1(C)CC[C@@H](O)C2.NC(=O)C1=CN([C@@H]2O[C@H](COP(=O)([O-])OP(=O)([O-])OC[C@H]3O[C@@H](N4C=NC5=C4N=CN=C5N)[C@H](OP(=O)([O-])[O-])[C@@H]3O)[C@@H](O)[C@H]2O)C=CC1.[H+]
Status: approved, chemically balanced.

Enzymes curated in Swiss-Prot (2 proteins, 2 organisms):
- Clostridium sardiniense (Clostridium absonum): hdha, 7alpha-hydroxysteroid dehydrogenase (G9FRD7; physiological direction left-to-right; experimental; PMID:22198717)
- Paraclostridium sordellii (Clostridium sordellii): 7alpha-hydroxysteroid dehydrogenase (P50200; physiological direction left-to-right; curator inference; PMID:11947357)

Literature: PMID:22198717, PMID:8050999
